Pathway: Secondary metabolite biosynthesis
Organism: Aspergillus niger (strain ATCC 1015 / CBS 113.46 / FGSC A1144 / LSHB Ac4 / NCTC 3858a / NRRL 328 / USDA 3528.7) (part 2 of 2)

Class: Secondary metabolite biosynthesis

Member: Acyl-CoA ligase azaF, gene azaF, UniProt G3XMC0, EC 6.2.1.-
  Function: Acyl-CoA ligase; part of the gene cluster that mediates the biosynthesis of azaphilones, a class of fungal metabolites characterized by a highly oxygenated pyrano-quinone bicyclic core and exhibiting a broad range of bioactivities (PubMed:22921072). In the first step, the non-reducing polyketide synthase azaA forms the hexaketide precursor from successive condensations of five malonyl-CoA units, presumably with a simple acetyl-CoA starter unit (PubMed:22921072). The reactive polyketide chain then undergoes a PT-mediated C2-C7 cyclization to afford the aromatic ring and is eventually released as an aldehyde through the R-domain (PubMed:22921072). The putative ketoreductase azaE is proposed to catalyze the reduction of the terminal ketone resulting in the early culture product FK17-P2a (PubMed:22921072). The monooxygenase azaH was demonstrated to be the only enzyme required to convert FK17-P2a to azanigerone E (PubMed:22921072). AzaH first hydroxylates the benzaldehyde intermediate FK17-P2a at C4, which triggers the formation of the pyran-ring to afford azanigerone E (PubMed:22921072). In parallel, the 2,4-dimethylhexanoyl chain is synthesized by the HR-PKS azaB and is proposed to be transferred to the C4-hydroxyl of azanigerone E by the acyltransferase azaD directly from the ACP domain of azaB (PubMed:22921072). Alternatively, the 2,4-dimethyl-hexanoyl chain may be offloaded from the HR-PKS as a carboxylic acid and converted to an acyl-CoA by azaF (PubMed:22921072). The resulting acyl-CoA molecule could then be taken up as a substrate by AzaD to form azanigerone B (PubMed:22921072). To yield the carboxylic acid substituent in azanigerone A, the hydroxypropyl side chain of azanigerone B would need to undergo a C-C oxidative cleavage catalyzed by cytochrome P450 AzaI (PubMed:22921072). AzaI is proposed to act on a vicinal diol that leads to a C-C bond scission either through an alkoxyradical intermediate or a peroxy complex (PubMed:22921072). In the biosynthesis of azanigerone A, azanigerone B first undergoes hydroxylation at C10, possibly catalyzed by one of the two FAD-dependent monooxygenases encoded in the cluster, azaG or azaL, resulting in the vicinal diol azanigerone C (PubMed:22921072). Oxidative cleavage of azanigerone C by azaI would yield the corresponding aldehyde derivative of azanigerone A (PubMed:22921072). Finally, the dehydrogenase azaJ is proposed to convert the aldehyde functional group into the carboxylic acid, completing the conversion from azanigerone B to azanigerone A (PubMed:22921072). Alternatively, the oxidation of aldehyde to carboxylic acid may be catalyzed by the same P450 enzyme azaI via consecutive oxidation or by endogenous alcohol dehydrogenase (PubMed:22921072).
  Evidence for the pathway: experimental (PMID:22921072)
Member: FAD-linked oxidoreductase azaG, gene azaG, UniProt G3XMC1, EC 1.-.-.-
  Cofactors: FAD
  Function: FAD-linked oxidoreductase; part of the gene cluster that mediates the biosynthesis of azaphilones, a class of fungal metabolites characterized by a highly oxygenated pyrano-quinone bicyclic core and exhibiting a broad range of bioactivities (PubMed:22921072). In the first step, the non-reducing polyketide synthase azaA forms the hexaketide precursor from successive condensations of five malonyl-CoA units, presumably with a simple acetyl-CoA starter unit (PubMed:22921072). The reactive polyketide chain then undergoes a PT-mediated C2-C7 cyclization to afford the aromatic ring and is eventually released as an aldehyde through the R-domain (PubMed:22921072). The putative ketoreductase azaE is proposed to catalyze the reduction of the terminal ketone resulting in the early culture product FK17-P2a (PubMed:22921072). The monooxygenase azaH was demonstrated to be the only enzyme required to convert FK17-P2a to azanigerone E (PubMed:22921072). AzaH first hydroxylates the benzaldehyde intermediate FK17-P2a at C4, which triggers the formation of the pyran-ring to afford azanigerone E (PubMed:22921072). In parallel, the 2,4-dimethylhexanoyl chain is synthesized by the HR-PKS azaB and is proposed to be transferred to the C4-hydroxyl of azanigerone E by the acyltransferase azaD directly from the ACP domain of azaB (PubMed:22921072). Alternatively, the 2,4-dimethyl-hexanoyl chain may be offloaded from the HR-PKS as a carboxylic acid and converted to an acyl-CoA by azaF (PubMed:22921072). The resulting acyl-CoA molecule could then be taken up as a substrate by AzaD to form azanigerone B (PubMed:22921072). To yield the carboxylic acid substituent in azanigerone A, the hydroxypropyl side chain of azanigerone B would need to undergo a C-C oxidative cleavage catalyzed by cytochrome P450 AzaI (PubMed:22921072). AzaI is proposed to act on a vicinal diol that leads to a C-C bond scission either through an alkoxyradical intermediate or a peroxy complex (PubMed:22921072). In the biosynthesis of azanigerone A, azanigerone B first undergoes hydroxylation at C10, possibly catalyzed by one of the two FAD-dependent monooxygenases encoded in the cluster, azaG or azaL, resulting in the vicinal diol azanigerone C (PubMed:22921072). Oxidative cleavage of azanigerone C by azaI would yield the corresponding aldehyde derivative of azanigerone A (PubMed:22921072). Finally, the dehydrogenase azaJ is proposed to convert the aldehyde functional group into the carboxylic acid, completing the conversion from azanigerone B to azanigerone A (PubMed:22921072). Alternatively, the oxidation of aldehyde to carboxylic acid may be catalyzed by the same P450 enzyme azaI via consecutive oxidation or by endogenous alcohol dehydrogenase (PubMed:22921072).
  Evidence for the pathway: experimental (PMID:22921072)
Member: FAD-dependent monooxygenase azaH, gene azaH, UniProt G3XMC2, EC 1.-.-.-
  Cofactors: FAD
  Location: Membrane; Single-pass membrane protein
  Function: FAD-dependent monooxygenase; part of the gene cluster that mediates the biosynthesis of azaphilones, a class of fungal metabolites characterized by a highly oxygenated pyrano-quinone bicyclic core and exhibiting a broad range of bioactivities (PubMed:22921072). In the first step, the non-reducing polyketide synthase azaA forms the hexaketide precursor from successive condensations of five malonyl-CoA units, presumably with a simple acetyl-CoA starter unit (PubMed:22921072). The reactive polyketide chain then undergoes a PT-mediated C2-C7 cyclization to afford the aromatic ring and is eventually released as an aldehyde through the R-domain (PubMed:22921072). The putative ketoreductase azaE is proposed to catalyze the reduction of the terminal ketone resulting in the early culture product FK17-P2a (PubMed:22921072). The monooxygenase azaH was demonstrated to be the only enzyme required to convert FK17-P2a to azanigerone E (PubMed:22921072). AzaH first hydroxylates the benzaldehyde intermediate FK17-P2a at C4, which triggers the formation of the pyran-ring to afford azanigerone E (PubMed:22921072). In parallel, the 2,4-dimethylhexanoyl chain is synthesized by the HR-PKS azaB and is proposed to be transferred to the C4-hydroxyl of azanigerone E by the acyltransferase azaD directly from the ACP domain of azaB (PubMed:22921072). Alternatively, the 2,4-dimethyl-hexanoyl chain may be offloaded from the HR-PKS as a carboxylic acid and converted to an acyl-CoA by azaF (PubMed:22921072). The resulting acyl-CoA molecule could then be taken up as a substrate by AzaD to form azanigerone B (PubMed:22921072). To yield the carboxylic acid substituent in azanigerone A, the hydroxypropyl side chain of azanigerone B would need to undergo a C-C oxidative cleavage catalyzed by cytochrome P450 AzaI (PubMed:22921072). AzaI is proposed to act on a vicinal diol that leads to a C-C bond scission either through an alkoxyradical intermediate or a peroxy complex (PubMed:22921072). In the biosynthesis of azanigerone A, azanigerone B first undergoes hydroxylation at C10, possibly catalyzed by one of the two FAD-dependent monooxygenases encoded in the cluster, azaG or azaL, resulting in the vicinal diol azanigerone C (PubMed:22921072). Oxidative cleavage of azanigerone C by azaI would yield the corresponding aldehyde derivative of azanigerone A (PubMed:22921072). Finally, the dehydrogenase azaJ is proposed to convert the aldehyde functional group into the carboxylic acid, completing the conversion from azanigerone B to azanigerone A (PubMed:22921072). Alternatively, the oxidation of aldehyde to carboxylic acid may be catalyzed by the same P450 enzyme azaI via consecutive oxidation or by endogenous alcohol dehydrogenase (PubMed:22921072).
  Evidence for the pathway: experimental (PMID:22921072)
Member: Cytochrome P450 monooxygenase azaI, gene azaI, UniProt G3XMC3, EC 1.-.-.-
  Cofactors: heme
  Function: Cytochrome P450 monooxygenase; part of the gene cluster that mediates the biosynthesis of azaphilones, a class of fungal metabolites characterized by a highly oxygenated pyrano-quinone bicyclic core and exhibiting a broad range of bioactivities (PubMed:22921072). In the first step, the non-reducing polyketide synthase azaA forms the hexaketide precursor from successive condensations of five malonyl-CoA units, presumably with a simple acetyl-CoA starter unit (PubMed:22921072). The reactive polyketide chain then undergoes a PT-mediated C2-C7 cyclization to afford the aromatic ring and is eventually released as an aldehyde through the R-domain (PubMed:22921072). The putative ketoreductase azaE is proposed to catalyze the reduction of the terminal ketone resulting in the early culture product FK17-P2a (PubMed:22921072). The monooxygenase azaH was demonstrated to be the only enzyme required to convert FK17-P2a to azanigerone E (PubMed:22921072). AzaH first hydroxylates the benzaldehyde intermediate FK17-P2a at C4, which triggers the formation of the pyran-ring to afford azanigerone E (PubMed:22921072). In parallel, the 2,4-dimethylhexanoyl chain is synthesized by the HR-PKS azaB and is proposed to be transferred to the C4-hydroxyl of azanigerone E by the acyltransferase azaD directly from the ACP domain of azaB (PubMed:22921072). Alternatively, the 2,4-dimethyl-hexanoyl chain may be offloaded from the HR-PKS as a carboxylic acid and converted to an acyl-CoA by azaF (PubMed:22921072). The resulting acyl-CoA molecule could then be taken up as a substrate by AzaD to form azanigerone B (PubMed:22921072). To yield the carboxylic acid substituent in azanigerone A, the hydroxypropyl side chain of azanigerone B would need to undergo a C-C oxidative cleavage catalyzed by cytochrome P450 AzaI (PubMed:22921072). AzaI is proposed to act on a vicinal diol that leads to a C-C bond scission either through an alkoxyradical intermediate or a peroxy complex (PubMed:22921072). In the biosynthesis of azanigerone A, azanigerone B first undergoes hydroxylation at C10, possibly catalyzed by one of the two FAD-dependent monooxygenases encoded in the cluster, azaG or azaL, resulting in the vicinal diol azanigerone C (PubMed:22921072). Oxidative cleavage of azanigerone C by azaI would yield the corresponding aldehyde derivative of azanigerone A (PubMed:22921072). Finally, the dehydrogenase azaJ is proposed to convert the aldehyde functional group into the carboxylic acid, completing the conversion from azanigerone B to azanigerone A (PubMed:22921072). Alternatively, the oxidation of aldehyde to carboxylic acid may be catalyzed by the same P450 enzyme azaI via consecutive oxidation or by endogenous alcohol dehydrogenase (PubMed:22921072).
  Evidence for the pathway: experimental (PMID:22921072)
Member: Dehydrogenase azaJ, gene azaJ, UniProt G3XMC6, EC 1.-.-.-
  Function: Dehydrogenase; part of the gene cluster that mediates the biosynthesis of azaphilones, a class of fungal metabolites characterized by a highly oxygenated pyrano-quinone bicyclic core and exhibiting a broad range of bioactivities (PubMed:22921072). In the first step, the non-reducing polyketide synthase azaA forms the hexaketide precursor from successive condensations of five malonyl-CoA units, presumably with a simple acetyl-CoA starter unit (PubMed:22921072). The reactive polyketide chain then undergoes a PT-mediated C2-C7 cyclization to afford the aromatic ring and is eventually released as an aldehyde through the R-domain (PubMed:22921072). The putative ketoreductase azaE is proposed to catalyze the reduction of the terminal ketone resulting in the early culture product FK17-P2a (PubMed:22921072). The monooxygenase azaH was demonstrated to be the only enzyme required to convert FK17-P2a to azanigerone E (PubMed:22921072). AzaH first hydroxylates the benzaldehyde intermediate FK17-P2a at C4, which triggers the formation of the pyran-ring to afford azanigerone E (PubMed:22921072). In parallel, the 2,4-dimethylhexanoyl chain is synthesized by the HR-PKS azaB and is proposed to be transferred to the C4-hydroxyl of azanigerone E by the acyltransferase azaD directly from the ACP domain of azaB (PubMed:22921072). Alternatively, the 2,4-dimethyl-hexanoyl chain may be offloaded from the HR-PKS as a carboxylic acid and converted to an acyl-CoA by azaF (PubMed:22921072). The resulting acyl-CoA molecule could then be taken up as a substrate by AzaD to form azanigerone B (PubMed:22921072). To yield the carboxylic acid substituent in azanigerone A, the hydroxypropyl side chain of azanigerone B would need to undergo a C-C oxidative cleavage catalyzed by cytochrome P450 AzaI (PubMed:22921072). AzaI is proposed to act on a vicinal diol that leads to a C-C bond scission either through an alkoxyradical intermediate or a peroxy complex (PubMed:22921072). In the biosynthesis of azanigerone A, azanigerone B first undergoes hydroxylation at C10, possibly catalyzed by one of the two FAD-dependent monooxygenases encoded in the cluster, azaG or azaL, resulting in the vicinal diol azanigerone C (PubMed:22921072). Oxidative cleavage of azanigerone C by azaI would yield the corresponding aldehyde derivative of azanigerone A (PubMed:22921072). Finally, the dehydrogenase azaJ is proposed to convert the aldehyde functional group into the carboxylic acid, completing the conversion from azanigerone B to azanigerone A (PubMed:22921072). Alternatively, the oxidation of aldehyde to carboxylic acid may be catalyzed by the same P450 enzyme azaI via consecutive oxidation or by endogenous alcohol dehydrogenase (PubMed:22921072).
  Evidence for the pathway: experimental (PMID:22921072)
Member: FAD-linked oxidoreductase azaL, gene azaL, UniProt G3XMD0, EC 1.-.-.-
  Function: FAD-linked oxidoreductase; part of the gene cluster that mediates the biosynthesis of azaphilones, a class of fungal metabolites characterized by a highly oxygenated pyrano-quinone bicyclic core and exhibiting a broad range of bioactivities (PubMed:22921072). In the first step, the non-reducing polyketide synthase azaA forms the hexaketide precursor from successive condensations of five malonyl-CoA units, presumably with a simple acetyl-CoA starter unit (PubMed:22921072). The reactive polyketide chain then undergoes a PT-mediated C2-C7 cyclization to afford the aromatic ring and is eventually released as an aldehyde through the R-domain (PubMed:22921072). The putative ketoreductase azaE is proposed to catalyze the reduction of the terminal ketone resulting in the early culture product FK17-P2a (PubMed:22921072). The monooxygenase azaH was demonstrated to be the only enzyme required to convert FK17-P2a to azanigerone E (PubMed:22921072). AzaH first hydroxylates the benzaldehyde intermediate FK17-P2a at C4, which triggers the formation of the pyran-ring to afford azanigerone E (PubMed:22921072). In parallel, the 2,4-dimethylhexanoyl chain is synthesized by the HR-PKS azaB and is proposed to be transferred to the C4-hydroxyl of azanigerone E by the acyltransferase azaD directly from the ACP domain of azaB (PubMed:22921072). Alternatively, the 2,4-dimethyl-hexanoyl chain may be offloaded from the HR-PKS as a carboxylic acid and converted to an acyl-CoA by azaF (PubMed:22921072). The resulting acyl-CoA molecule could then be taken up as a substrate by AzaD to form azanigerone B (PubMed:22921072). To yield the carboxylic acid substituent in azanigerone A, the hydroxypropyl side chain of azanigerone B would need to undergo a C-C oxidative cleavage catalyzed by cytochrome P450 AzaI (PubMed:22921072). AzaI is proposed to act on a vicinal diol that leads to a C-C bond scission either through an alkoxyradical intermediate or a peroxy complex (PubMed:22921072). In the biosynthesis of azanigerone A, azanigerone B first undergoes hydroxylation at C10, possibly catalyzed by one of the two FAD-dependent monooxygenases encoded in the cluster, azaG or azaL, resulting in the vicinal diol azanigerone C (PubMed:22921072). Oxidative cleavage of azanigerone C by azaI would yield the corresponding aldehyde derivative of azanigerone A (PubMed:22921072). Finally, the dehydrogenase azaJ is proposed to convert the aldehyde functional group into the carboxylic acid, completing the conversion from azanigerone B to azanigerone A (PubMed:22921072). Alternatively, the oxidation of aldehyde to carboxylic acid may be catalyzed by the same P450 enzyme azaI via consecutive oxidation or by endogenous alcohol dehydrogenase (PubMed:22921072).
  Evidence for the pathway: experimental (PMID:22921072)
Member: Malformin synthetase mlfA, gene mlfA, UniProt G3XUF0, EC 6.3.2.-
  Function: Nonribosomal peptide synthetase; part of the gene cluster that mediates the biosynthesis of malformins, cyclic pentapeptides with a disulfide bond between 2 consecutive cysteins, that show potential anti-tumor as well as antimalarial and antitrypanosomal properties (PubMed:30560908). The nonribosomal peptide synthetase mlfA is responsible of the formation of the cyclic pentapeptide (Probable). The malformin biosynthesis clusters in malformin-producing fungi also contain enzymes involved in the formation of the disulfide bond between the two consecutive cysteins within malformins, in addition to additional tailoring enzymes such as methyltransferases or oxidoreductases. They are also composed of up to 4 major facilitator superfamily transporters, and transcription factors probably involved in the regulation of the expression of those clusters (Probable).
  Evidence for the pathway: curator inference (PMID:30560908)
